Profile of pacritinib and its potential in the treatment of hematologic disorders.
Profile of pacritinib and its potential in the treatment of hematologic disorders. Eleftheria Hatzimichael, et al. J Blood Med. 2014;5:143-152. PMC4145824, F1

Inhibitory effects of pacritinib in the FMS-like tyrosine kinase (FLT3) and Janus kinase (JAK)—signal transducer and activator of transcription (STAT) pathway.Notes: (a) The FLT3 receptor is composed of five extracellularimmunoglobulin-like domains, a transmembrane domain (TM), a juxtamembrane domain (JM) and a tyrosine-kinase domain consisting of 2 domains that are connected by a tyrosine-kinase insert. FLT3 with internal tandem duplication (ITD) or mutation (MUT) is activated independently of ligands at the cell surface. FLT3-ITD mutations, as well as TKD mutations, result in the constitutive activation of FLT3 kinase and its downstream proliferative signaling pathways, including the RAS/MAPK kinase (MEK)/extracellular signal-regulated kinase (ERK) pathway and PI3K/AKT pathway. In addition, and in contrast to wild-type FLT3 signaling, FLT3-ITD potently activates the STAT5 pathway inducing expression of genes that are important for cell growth. Pacritinb inhibits FLT3, FLT3-ITD and FLT3D835Y mutant blocking the downstream effects of this pathway. (b) The Janus kinase (JAK)—signal transducer and activator of transcription (STAT) pathway is also depicted. The JAK2 receptor is activated by a signal from cytokines or growth factors. Activation of JAK2 leads to phosphorylation of STAT proteins, allowing for dimerization of the STAT, which then migrate into the cytoplasm and translocate into the nucleus, allowing for transcription of their target genes. Pacritinib inhibits JAK2, both wild type and mutant forms blocking this pathway as well.

Text mining of the figure suggests these Homo sapiens genes: STAT5B, AKT2, NRAS, PIK3R5, PIK3R6, AKT1, PIK3R4, MAPK3, HRAS, PIK3CD, MAPK1, STAT5A, STAT4, JAK2, PIK3CA, PIK3CB, STAT3, PIK3CG, PIK3R3, STAT2, MAP2K2, STAT1, AKT3, KRAS, STAT6, MAP2K1
